Possible Homo sapiens genes, matched automatically to the figure's text: CDK2, BIN1, EGFR, CDK5, STAT3, EME1, PDPN, TPX2, EZH2, ATM, BAX, STMN1, H2AX

Caption: PTM events in CDK5-mediated biological function in cancer progression. a PTM events in CDK5-mediated cell proliferation and DNA damage repair. (1) In cancer cells, CDK5 mediates cell proliferation through activating E2F-CDK2 pathway. (2) CDK5 induces c-Myc Ser62 phosphorylation for abolishing Bridging integrator 1 (BIN1)/c-Myc interaction, promoting cell cycle progression. (3) During DNA damage, CDK5 can be up-regulated or phosphorylated by EGFR, inducing the phosphorylation of Ser727 on STAT3, the activated STAT3 promotes the expression of Eme1 gene to initiate DNA damage repair. (4) In response to radiation, ATM can be phosphorylated by CDK5 at Ser794 and undergoes autophosphorylation at Ser1981 for activation, which signals for p53 and H2AX pathways to initiate DNA damage repair. b The mechanism of CDK5 in apoptosis, cell migration and angiogenesis. CDK5 is activated upon EGF stimulation, which regulates downstream proteins phosphorylation, including Girdin, STMN1, CRMP-2, Talin and FAK to promote cell movement and migration. K-RasG12D promotes the production of p25 to enhance the activity of CDK5, which results in the activation of Ral (Ras-Like) pathway and morphological changes conducive to cell migration. In addition, CDK5 regulates angiogenesis through directly controlling the HIF1α target gene, VEGF and its receptor expression
Paper: Post-translational modifications of CDK5 and their biological roles in cancer. Gui-Bin Gao, et al. Mol Biomed. 2021 Dec;2:22. PMC8607427, F3
Pathway figure: Post-translational modifications of CDK5 and their biological roles in cancer
